Enzyme: Deleted entry
EC 4.2.1.26
Class: Lyases > Carbon-oxygen lyases > Hydro-lyases

Comment:
  Deleted entry: aminodeoxygluconate dehydratase. This enzyme was transferred to EC 4.3.1.21, aminodeoxygluconate ammonia-lyase, which has since been deleted. The enzyme is identical to EC 4.3.1.9, glucosaminate ammonia-lyase

History:
  EC 4.2.1.26 created 1965, deleted 2002
